Phosphoenolpyruvate (cpd00061) in ModelSEED biochemistry

formula C3H2O6P, charge -3, mass 166.0; SMILES C=C(OP(=O)([O-])[O-])C(=O)[O-]; InChIKey DTBNBXWJWCWCIK-UHFFFAOYSA-K

Synonyms: 2-(phosphonoatooxy)prop-2-enoate; 2-(phosphooxy)- 2-propenoate; P-enol-pyr; P-enol-pyruvate; PEP; Phosphoenolpyruvic acid; phosphonatoenolpyruvate(3-)

KEGG C00074; MetaCyc PHOSPHO-ENOL-PYRUVATE; ChEBI 58702; BiGG pep

Formed in:
- H2O + ATP + Pyruvate <=> Phosphate + AMP + Phosphoenolpyruvate + 2 H+ (rxn00147, EC 2.7.9.2)
- ATP + Pyruvate <=> ADP + Phosphoenolpyruvate + H+ (rxn00148, EC 2.7.1.40)
- ATP + Phosphate + Pyruvate <=> PPi + AMP + Phosphoenolpyruvate + H+ (rxn00151, EC 2.7.9.1)
- ATP + Oxaloacetate <=> ADP + CO2 + Phosphoenolpyruvate (rxn00247, EC 4.1.1.49)
- PPi + Oxaloacetate <=> Phosphate + CO2 + Phosphoenolpyruvate (rxn00252, EC 4.1.1.38)
- Pyruvate + GTP <=> GDP + Phosphoenolpyruvate + H+ (rxn00304, EC 2.7.1.40)
- Oxaloacetate + GTP <=> CO2 + GDP + Phosphoenolpyruvate (rxn00305, EC 4.1.1.32)
- Pyruvate + CTP <=> Phosphoenolpyruvate + H+ + CDP (rxn00411, EC 2.7.1.40)
- 2-Phospho-D-glycerate <=> H2O + Phosphoenolpyruvate (rxn00459, EC 4.2.1.11)
- Pyruvate + UTP <=> UDP + Phosphoenolpyruvate + H+ (rxn00460, EC 2.7.1.40)
- 3-Phosphonopyruvate => Phosphoenolpyruvate + H+ (rxn00462, EC 5.4.2.9)
- Pyruvate + ITP <=> Phosphoenolpyruvate + H+ + IDP (rxn00517, EC 2.7.1.40)
- Oxaloacetate + ITP <=> CO2 + Phosphoenolpyruvate + IDP (rxn00519, EC 4.1.1.32)
- Pyruvate + dATP <=> Phosphoenolpyruvate + H+ + dADP (rxn00840, EC 2.7.1.40)
- Pyruvate + dGTP <=> Phosphoenolpyruvate + H+ + dGDP (rxn01354, EC 2.7.1.40)
- Pyruvate + NTP <=> Phosphoenolpyruvate + H+ + NDP (rxn01667, EC 2.7.1.40)
- Phosphoenolpyruvate [outside] + H+ [outside] <=> Phosphoenolpyruvate [inside] + H+ [inside] (rxn05630)
- Phosphate + N-Acylneuraminate 9-phosphate <=> H2O + Phosphoenolpyruvate + N-Acyl-D-mannosamine 6-phosphate (rxn06239, EC 2.5.1.57)
- (2R)-Phosphosulfolactate <=> Phosphoenolpyruvate + Sulfite (rxn07307, EC 4.4.1.19)
- Phosphoenolpyruvate [outside] + Citrate [inside] <=> Phosphoenolpyruvate [inside] + Citrate [outside] (rxn09778)
- Phosphoenolpyruvate [inside] <=> Phosphoenolpyruvate [outside] (rxn27360)
- D-Erythrose4-phosphate => Phosphoenolpyruvate (rxn28416)
- Phosphate [inside] + Phosphoenolpyruvate [outside] <=> Phosphate [outside] + Phosphoenolpyruvate [inside] (rxn30513)
- 2-Phosphoglycerate <=> Phosphoenolpyruvate (rxn33849, EC 4.2.1.11)
- ATP + Phosphate + Pyruvate => ADP + PPi + Phosphoenolpyruvate (rxn33871, EC 2.7.9.1)
- Phosphate => Phosphoenolpyruvate + 3-phosphoshikimate (rxn44480, EC 2.5.1.19)
- Futalosine => Phosphoenolpyruvate + Chorismate + Inosine (rxn50139)
- Pyruvate + N(tele)-phospho-L-histidyl/L-threonyl-[pyruvate, phosphate dikinase] <=> Phosphoenolpyruvate + L-histidyl/L-threonyl-[pyruvate, phosphate dikinase] (rxn51774)
- Pyruvate + Deoxynucleoside triphosphate <=> Phosphoenolpyruvate + H+ + 2'-Deoxyribonucleoside diphosphate (rxn54189)
- Pyruvate + dCTP <=> Phosphoenolpyruvate + H+ + dCDP (rxn54190)
Consumed in:
- H2O + Phosphoenolpyruvate => Phosphate + Pyruvate (rxn00153, EC 3.1.3.60)
- H2O + CO2 + Phosphoenolpyruvate => Phosphate + Oxaloacetate + H+ (rxn00251, EC 4.1.1.31)
- UDP-N-acetylglucosamine + Phosphoenolpyruvate <=> Phosphate + UDP-N-acetylglucosamine enolpyruvate (rxn00461, EC 2.5.1.7)
- Phosphoenolpyruvate + Glycerone => Pyruvate + Glycerone-phosphate (rxn00745, EC 2.7.1.121)
- H2O + Phosphoenolpyruvate + N-Acetyl-D-mannosamine => Phosphate + Neu5Ac (rxn01316, EC 2.5.1.56, 4.1.3.19)
- H2O + Phosphoenolpyruvate + D-Erythrose4-phosphate => Phosphate + DAHP (rxn01332, EC 2.5.1.54, 4.1.2.15)
- Phosphoenolpyruvate [inside] + TRHL [outside] => Pyruvate [inside] + Trehalose 6-phosphate [inside] (rxn02005)
- H2O + Phosphoenolpyruvate + D-Arabinose5-phosphate => Phosphate + 3-Deoxy-D-manno-octulosonate8-phosphate (rxn02331, EC 2.5.1.55, 4.1.2.16)
- Phosphoenolpyruvate + 3-phosphoshikimate <=> Phosphate + 5-O--1-Carboxyvinyl-3-phosphoshikimate (rxn02476, EC 2.5.1.19)
- H2O + Phosphoenolpyruvate + N-Acetylmannosamine 6-phosphate => Phosphate + N-Acetylneuraminate 9-phosphate (rxn03064, EC 2.5.1.56, 2.5.1.57)
- H2O + Phosphoenolpyruvate + Iminoerythrose 4-phosphate <=> Phosphate + AminoDAHP (rxn04444)
- D-Glucose [outside] + Phosphoenolpyruvate [inside] => Pyruvate [inside] + D-glucose-6-phosphate [inside] (rxn05226)
- Phosphoenolpyruvate [inside] + N-Acetyl-D-glucosamine [outside] <=> Pyruvate [inside] + N-Acetyl-D-glucosamine 6-phosphate [inside] (rxn05485)
- Phosphoenolpyruvate [inside] + Ursin [outside] => Pyruvate [inside] + Arbutin-6P [inside] (rxn05501)
- Phosphoenolpyruvate [inside] + CELB [outside] => Pyruvate [inside] + cellobiose 6-phoshate [inside] (rxn05518)
- Phosphoenolpyruvate [inside] + D-Fructose [outside] => Pyruvate [inside] + D-fructose-1-phosphate [inside] (rxn05560)
- Phosphoenolpyruvate [inside] + Dulcose [outside] <=> Pyruvate [inside] + Galactitol 1-phosphate [inside] (rxn05567)
- Phosphoenolpyruvate [inside] + GLUM [outside] <=> Pyruvate [inside] + D-Glucosamine phosphate [inside] (rxn05569)
- Phosphoenolpyruvate [inside] + Maltose [outside] => Pyruvate [inside] + maltose-6-phosphate [inside] (rxn05607)
- Phosphoenolpyruvate [inside] + D-Mannose [outside] => Pyruvate [inside] + D-mannose-6-phosphate [inside] (rxn05610)
- Phosphoenolpyruvate [inside] + D-Mannitol [outside] => Pyruvate [inside] + D-mannitol, 1-(dihydrogenphosphate) [inside] (rxn05617)
- Phosphoenolpyruvate [inside] + Salicin [outside] => Pyruvate [inside] + Salicin-6P [inside] (rxn05647)
- Phosphoenolpyruvate [inside] + Sucrose [outside] <=> Pyruvate [inside] + 6-Phosphosucrose [inside] (rxn05655)
- Phosphoenolpyruvate + Protein histidine <=> Pyruvate + Protein N-pros-phosphohistidine (rxn06200, EC 2.7.3.9)
- Phosphoenolpyruvate [inside] + N-Acetyl-D-mannosamine [outside] <=> Pyruvate [inside] + N-Acetylmannosamine 6-phosphate [inside] (rxn08046)
- Phosphoenolpyruvate [inside] + N-Acetylmuramate [outside] => Pyruvate [inside] + MurNAc 6-phosphate [inside] (rxn08048)
- L-Ascorbate [outside] + Phosphoenolpyruvate [inside] => Pyruvate [inside] + L-Ascorbate 6-phosphate [inside] (rxn08158)
- Phosphoenolpyruvate [inside] + D-Fructose [outside] => Pyruvate [inside] + D-fructose-6-phosphate [inside] (rxn08535)
- Phosphoenolpyruvate [inside] + alpha-Mannosylglycerate [outside] => Pyruvate [inside] + 2(alpha-D-Mannosyl-6-phosphate)-D-glycerate [inside] (rxn08882)
- Phosphoenolpyruvate [inside] + Sorbitol [outside] => Pyruvate [inside] + D-glucitol 6-phosphate [inside] (rxn09242)
- Phosphoenolpyruvate + Sulfite <=> L-sulfolactyl phosphate (rxn10593)
- Phosphoenolpyruvate [inside] + LACT [outside] => Pyruvate [inside] + Lactose-6-phosphate [inside] (rxn10865)
- Phosphoenolpyruvate + 3-phosphoshikimate <=> Phosphate + 5-enolpyruvyl-3-phosphoshikimate (rxn11165)
- Phosphoenolpyruvate + EI <=> Pyruvate + phosphate-EI (rxn11166)
- Phosphoenolpyruvate [inside] + SALC [outside] => Pyruvate [inside] + Salicin-6P [inside] (rxn11269)
- Phosphoenolpyruvate [inside] + Galactose [outside] => Pyruvate [inside] + 6-Phospho-D-galactose [inside] (rxn11342)
- H2O + Phosphoenolpyruvate + N-Acetyl-D-mannosamine => Phosphate + N-Acetyl-alpha-neuraminate (rxn15254, EC 2.5.1.56)
- H2O + Phosphoenolpyruvate + N-Acetyl-D-mannosamine => Phosphate + N-Acetyl-beta-neuraminate (rxn15255, EC 2.5.1.56)
- Phosphoenolpyruvate + D-Man-beta-(1->4)-GlcA-beta-(1->2)-D-Man-alpha-(1->3)-D-Glc-beta-(1->4)-D-Glc-alpha-1-diphospho-ditrans,octacis-undecaprenol => Phosphate + 4,6-CH3(COO-)C-D-Man-beta-(1->4)-D-GlcA-beta-(1->2)-D-Man-alpha-(1->3)-D-Glc-beta-(1->4)-D-Glc-alpha-1-diphospho-ditrans,octacis-undecaprenol (rxn16604, EC 2.5.1.95)
- H2O + Phosphoenolpyruvate + 2,4-Bis(acetamido)-2,4,6-trideoxy-beta-L-altropyranose => Phosphate + Pseudaminic acid (rxn16682, EC 2.5.1.97)
- Phosphoenolpyruvate + Protein-Histidines <=> Pyruvate + H+ + Protein-3-phospho-L-histidines (rxn17700, EC 2.7.3.9)
- H2O + Phosphoenolpyruvate + CPD-841 <=> Phosphate + CPD-624 (rxn18931, EC 2.5.1.57)
- H2O + Phosphoenolpyruvate + N-acetyl-beta-D-mannosamine => Phosphate + Neu5Ac (rxn20230, EC 2.5.1.56)
- Phosphoenolpyruvate + H2CO3 => Phosphate + Oxaloacetate (rxn20508, EC 4.1.1.31)
- H2O + Phosphoenolpyruvate + 2,4-bis(acetylamino)-2,4,6-trideoxy-beta-L-altropyranose => Phosphate + Pseudaminic acid (rxn20799, EC 2.5.1.97)
- Phosphoenolpyruvate + D-Man-beta-(1,4)- GlcA-beta-(1,2)-6-O-acetyl-D-Man-alpha-(1,3)-D-Glc-beta-(1,4)-Glc-alpha-1-diphosphoundecaprenol => Phosphate + 4,6-CH3(COO-)C-D-Man-beta-(1->4)-GlcA-beta-(1->2)-6-O-acetyl-D-Man-alpha-(1->3)-D-Glc-beta-(1->4)-D-Glc-alpha-1-diphospho-ditrans,octacis-undecaprenol (rxn22152, EC 2.5.1.95)
- H2O + Phosphoenolpyruvate + 2,4-diacetamido-2,4,6-trideoxy-D-mannopyranose => Phosphate + 5,7-diacetamido-3,5,7,9-tetradeoxy-D-glycero-D-galacto-nonulopyranosonic acid (rxn22647, EC 2.5.1.101)
- Phosphoenolpyruvate + D-Man-beta-(1->4)-GlcA-beta-(1->2)-D-Man-alpha-(1->3)-D-Glc-beta-(1->4)-D-Glc-alpha-1-diphospho-ditrans,octacis-undecaprenol => Phosphate + 4,6-CH3(COO-)C-D-Man-beta-(1->4)-GlcA-beta-(1->2)-D-Man-alpha-(1->3)-D-Glc-beta-(1->4)-D-Glc-alpha-1-diphospho-ditrans,octacis-undecaprenol (rxn22778, EC 2.5.1.-)
- Phosphoenolpyruvate [inside] + 2-amino-4-O-(2-amino-2-deoxy-beta-D-glucopyranosyl)-2-deoxy-beta-D-glucopyranose [outside] <=> Pyruvate [inside] + beta-D-glucosaminyl-(1->4)-beta-D-glucosamine-6-phosphate [inside] (rxn23061)
- Phosphoenolpyruvate [inside] + N-Acetyl-beta-D-glucosamine [outside] => Pyruvate [inside] + N-Acetyl-D-glucosamine 6-phosphate [inside] (rxn23065)
- Phosphoenolpyruvate + CPD-13838 <=> Phosphate + CPD-13840 (rxn23190, EC 2.5.1.98)
- H2O + Phosphoenolpyruvate + Glycerone-phosphate <=> methanofuran biosynththesis intermediate MF1 (rxn24618)
- Phosphoenolpyruvate + 5 H+ + D-mannose-6-phosphate => Phosphate + 2-keto-3-deoxy-D-glycero-D-galacto-nononate-9-phosphate (rxn25966)
- Phosphoenolpyruvate [inside] + N-Acetylmuramate [outside] => Pyruvate [inside] + N-Acetyl-beta-muramate 6-phosphate [inside] (rxn25991)
- Phosphoenolpyruvate [inside] + Chitobiose [outside] => Pyruvate [inside] + chitobiose-6-phosphate [inside] (rxn27342)
- Phosphoenolpyruvate [inside] + beta-D-Glucose [outside] => Pyruvate [inside] + beta-D-Glucose 6-phosphate [inside] (rxn27344)
- Phosphoenolpyruvate + PD04099 <=> MONOMER-57 (rxn28636)
- Phosphoenolpyruvate + PTSI-MONOMER <=> Pyruvate + PTSI-PHOSPHORYLATED (rxn28784)
- Phosphoenolpyruvate [inside] + beta-Cellobiose [outside] => Pyruvate [inside] + cellobiose 6-phoshate [inside] (rxn29063)
- Phosphoenolpyruvate [inside] + D-Fructose [outside] <=> Pyruvate [inside] + beta-D-Fructose 6-phosphate [inside] (rxn29066)
- Phosphoenolpyruvate [inside] + MANNOSE [outside] => Pyruvate [inside] + D-mannose-6-phosphate [inside] (rxn29069)
- Phosphoenolpyruvate [inside] + N-acetyl-beta-D-mannosamine [outside] <=> Pyruvate [inside] + N-Acetylmannosamine 6-phosphate [inside] (rxn29181)
- CO2 + Phosphoenolpyruvate => Phosphate + Oxaloacetate (rxn30745)
- H2O + Phosphoenolpyruvate + D-Erythrose4-phosphate <=> 2-Dehydro-2-deoxyphosphoheptanoate (rxn33960, EC 4.1.2.15)
- Phosphoenolpyruvate [inside] + Extracellular Glucose [outside] <=> Pyruvate [inside] + D-glucose-6-phosphate [inside] (rxn34069)
- Phosphoenolpyruvate [inside] + beta-D-Fructose [outside] => Pyruvate [inside] + D-fructose-1-phosphate [inside] (rxn37577)
- Phosphoenolpyruvate [inside] + beta-D-Fructose [outside] => Pyruvate [inside] + beta-D-Fructose 6-phosphate [inside] (rxn37578)
- Phosphate + Phosphoenolpyruvate + H+ => PPi + Pyruvate (rxn41564)
- Phosphoenolpyruvate + Protein-Histidines <=> Pyruvate + H+ + PTSH-PHOSPHORYLATED (rxn41956, EC 2.7.3.9)
- H2O + Phosphoenolpyruvate + 4-O-acetyl-N-acetylmannosamine => Phosphate + N-Acetyl-7-O-acetylneuraminate (rxn42292)
- H2O + Phosphoenolpyruvate + D-arabinofuranose 5-phosphate => Phosphate + 3-Deoxy-D-manno-octulosonate8-phosphate (rxn43138, EC 2.5.1.55)
- H2O + Phosphoenolpyruvate + D-mannose-6-phosphate => Phosphate + 2-keto-3-deoxy-D-glycero-D-galacto-nononate-9-phosphate (rxn44347, EC 2.5.1.132)
- Phosphoenolpyruvate + Pombe-galactomannans <=> Phosphate + Pombe-pyruvoyl-galactomannans (rxn45497, EC 2.5.1.M20)
- H2O + Phosphoenolpyruvate + 2,4-diacetamido-2,4,6-trideoxy-beta-L-gulopyranose => Phosphate + 5,7-diacetamido-3,5,7,9-tetradeoxy-L-glycero-D-galacto-non-2-ulosonate (rxn45833)
- H2O + Phosphoenolpyruvate + an N-acyl-D-mannosamine 6-phosphate <=> Phosphate + N-Acylneuraminate 9-phosphate (rxn48833)
- H2O + Phosphoenolpyruvate + N-acetyl-D-mannosamine => Phosphate + Neu5Ac (rxn49271)
- Phosphoenolpyruvate + L-histidyl-[protein] <=> Pyruvate + N(pros)-phospho-L-histidyl-[protein] (rxn49576)
- GTP + Phosphoenolpyruvate + H+ <=> PPi + enolpyruvoyl-2-diphospho-5'-guanosine (rxn49962)
- Phosphoenolpyruvate + [4)-beta-D-GlcA-(1->4)-2-O-Ac-beta-D-GlcA-(1->4)-beta-D-Glc-(1->4)-[3-O-(CH3CH(OH)CH2C(O))-(R)-4,6-CH3(COO(-))C-beta-D-Gal-(1->3)-beta-D-Glc-(1->4)-beta-D-Glc-(1->4)-beta-D-Glc-(1->6)]-2-O-Ac-alpha-DGlc-(1->](n) <=> Phosphate + [4)-beta-D-GlcA-(1->4)-2-O-Ac-beta-D-GlcA-(1->4)-beta-D-Glc-(1->4)-[3-O-(CH3CH(OH)CH2C(O))-(R)-4,6-CH3(COO(-))C-beta-D-Gal-(1->3)-(S)-4,6-CH3(COO(-))C-beta-D-Glc-(1->4)-beta-D-Glc-(1->4)-beta-D-Glc-(1->6)]-2-O-Ac-alpha-DGlc-(1->](n) (rxn50050)
- Phosphoenolpyruvate + alpha-D-Gal-(1->4)-beta-D-GlcA-(1->3)-2-O-Ac-alpha-D-Gal-(1->3)-alpha-L-Fuc-(1->4)-3-O-Ac-alpha-L-Fuc-(1->3)-alpha-D-Glc-PP-Und => Phosphate + 4,6-pyr-alpha-D-Gal-(1->4)-beta-D-GlcA-(1->3)-2-O-Ac-alpha-D-Gal-(1->3)-alpha-L-Fuc-(1->4)-3-O-Ac-alpha-L-Fuc-(1->3)-alpha-D-Glc-PP-Und (rxn57025)
- Phosphoenolpyruvate + beta-D-Glc-(1->3)-6-O-succinoyl-beta-D-Glc-(1->3)-beta-D-Glc-(1->6)-beta-D-Glc-(1->6)-beta-D-Glc-(1->4)-6-O-acetyl-beta-D-Glc-(1->4)-beta-D-Glc-(1->3)-alpha-D-Gal-PP-Und => Phosphate + 4,6-pyruvoyl-beta-D-Glc-(1->3)-6-O-succinoyl-beta-D-Glc-(1->3)-beta-D-Glc-(1->6)-beta-D-Glc-(1->6)-beta-D-Glc-(1->4)-6-O-acetyl-beta-D-Glc-(1->4)-beta-D-Glc-(1->3)-alpha-D-Gal-PP-Und (rxn60078)
- Phosphoenolpyruvate + beta-D-GlcNAc-(1->3)-beta-L-Rha-(1->4)-alpha-D-GlcNAc-PP-Und => Phosphate + beta-D-GlcNAc46Pyr-(1->3)-beta-L-Rha-(1->4)-alpha-D-GlcNAc-PP-Und (rxn60255)